BioModels MODEL0403928902: Nutsch2005_phototaxis_noncyc_repellent_light (part 1 of 6)

Publication: PMID 17708428

A quantitative model of the switch cycle of an archaeal flagellar motor and its sensory control, Nutsch et al, Biophys. J. 2005 ( 16192281 ) and del Rosario et al, IET Syst. Biol. 2007 ( 17708428 ). This is the non-cyclic model for spontaneous simulations used in creating Figure 5C of del Rosario 2007. The value plotted in the figure is ks*A_43(t)/max(ks*A_43(t)), where ks is a model parameter. In the figure, the asymmetric model with 10% and 50% increase in parameter R_cw are compared with data for spontaneous, repellent and attractant stimuli.
There are 5 SBML models provided:
spontaneous simulations (all light parameters Iuv, Ibl and Ior are zero)
repellent dark (sensor via SRII but with Ibl = 0)
repellent light (sensor via SRII)
attractant dark (sensor via SRI but with Iuv=Ior=0)
attractant light (sensor via SRI)
The 5 SBML files are "symmetric" models since the parameters in the clockwise and counter-clockwise directions are equal. For the asymmetric simulations in Figure 5c, parameter R_cw must be increased 10% and 50%.
We provide the following Matlab code to plot figure 5c using the Systems Biology Toolbox:
---- begining of Matlab code
myodeoptions = odeset('AbsTol', 1e-10, 'RelTol', 1e-8);
dark1 = linspace(0, 2, 1000);
lighton = linspace(2, 2+0.02, 100);
dark2 = linspace(2+0.02, 60, 1000);
%for spontaneous, no need to separate since all dark
tspan = [dark1,lighton(2:end),dark2(2:end)];
sbmodspont = SBmodel('Nutsch2005_phototaxis_noncyc_spont.xml');
sbmodrepdark = SBmodel('Nutsch2005_phototaxis_noncyc_rep_dark.xml');
sbmodreplight = SBmodel('Nutsch2005_phototaxis_noncyc_rep_light.xml');
sbmodattdark = SBmodel('Nutsch2005_phototaxis_noncyc_att_dark.xml');
sbmodattlight = SBmodel('Nutsch2005_phototaxis_noncyc_att_light.xml');
R_cw_nominal = SBparameters(sbmodspont, 'R_cw');
R_cw_10inc = R_cw_nominal + 0.1*R_cw_nominal;
R_cw_50inc = R_cw_nominal + 0.5*R_cw_nominal;
sbmodspont10 = SBparameters(sbmodspont, 'R_cw', R_cw_10inc);
sbmodspont50 = SBparameters(sbmodspont, 'R_cw', R_cw_50inc);
clear sbmodspont
sbmodrepdark10 = SBparameters(sbmodrepdark, 'R_cw', R_cw_10inc);
sbmodreplight10 = SBparameters(sbmodreplight, 'R_cw', R_cw_10inc);
sbmodrepdark50 = SBparameters(sbmodrepdark, 'R_cw', R_cw_50inc);
sbmodreplight50 = SBparameters(sbmodreplight, 'R_cw', R_cw_50inc);
clear sbmodrepdark sbmodreplight
sbmodattdark10 = SBparameters(sbmodattdark, 'R_cw', R_cw_10inc);
sbmodattlight10 = SBparameters(sbmodattlight, 'R_cw', R_cw_10inc);
sbmodattdark50 = SBparameters(sbmodattdark, 'R_cw', R_cw_50inc);
sbmodattlight50 = SBparameters(sbmodattlight, 'R_cw', R_cw_50inc);
clear sbmodattdark sbmodattlight
%Asymmetric Spontaneous Simulations, 10% increase in parameter R_cw
sboutput_spont_Rcw10 = SBsimulate(sbmodspont10, 'ode15s', tspan, [], myodeoptions);
%Asymmetric Spontaneous Simulations, 50% increase in parameter R_cw
sboutput_spont_Rcw50 = SBsimulate(sbmodspont50, 'ode15s', tspan, [], myodeoptions);
%Asymmetric Repellent Simulations, 10% increase in parameter R_cw
sboutput_rep_dark1_Rcw10 = SBsimulate(sbmodrepdark10, 'ode15s', dark1, [], myodeoptions);
initcondafterdark1 = sboutput_rep_dark1_Rcw10.statevalues(end,:);
sboutput_rep_light_Rcw10 = SBsimulate(sbmodreplight10, 'ode15s', lighton, initcondafterdark1, myodeoptions);
initcondafterlight = sboutput_rep_light_Rcw10.statevalues(end,:);
sboutput_rep_dark2_Rcw10 = SBsimulate(sbmodrepdark10, 'ode15s', dark2, initcondafterlight, myodeoptions);
%Asymmetric Repellent Simulations, 50% increase in parmaeter R_cw
sboutput_rep_dark1_Rcw50 = SBsimulate(sbmodrepdark50, 'ode15s', dark1, [], myodeoptions);
initcondafterdark1 = sboutput_rep_dark1_Rcw50.statevalues(end,:);
sboutput_rep_light_Rcw50 = SBsimulate(sbmodreplight50, 'ode15s', lighton, initcondafterdark1, myodeoptions);
initcondafterlight = sboutput_rep_light_Rcw50.statevalues(end,:);
sboutput_rep_dark2_Rcw50 = SBsimulate(sbmodrepdark50, 'ode15s', dark2, initcondafterlight, myodeoptions);
%Asymmetric Attractant Simulations, 10% increase in parameter R_cw
sboutput_att_dark1_Rcw10 = SBsimulate(sbmodattdark10, 'ode15s', dark1, [], myodeoptions);
initcondafterdark1 = sboutput_att_dark1_Rcw10.statevalues(end,:);
sboutput_att_light_Rcw10 = SBsimulate(sbmodattlight10, 'ode15s', lighton, initcondafterdark1, myodeoptions);
initcondafterlight = sboutput_att_light_Rcw10.statevalues(end,:);
sboutput_att_dark2_Rcw10 = SBsimulate(sbmodattdark10, 'ode15s', dark2, initcondafterlight, myodeoptions);
%Asymmetric Attractant Simulations, 50% increase in parameter R_cw
sboutput_att_dark1_Rcw50 = SBsimulate(sbmodattdark50, 'ode15s', dark1, [], myodeoptions);
initcondafterdark1 = sboutput_att_dark1_Rcw50.statevalues(end,:);
sboutput_att_light_Rcw50 = SBsimulate(sbmodattlight50, 'ode15s', lighton, initcondafterdark1, myodeoptions);
initcondafterlight = sboutput_att_light_Rcw50.statevalues(end,:);
sboutput_att_dark2_Rcw50 = SBsimulate(sbmodattdark50, 'ode15s', dark2, initcondafterlight, myodeoptions);
A44cwindex = stateindexSB(sbmodspont10, 'A_cw43');
A44ccwindex = stateindexSB(sbmodspont10, 'A_ccw43');
ks_cw = SBparameters(sbmodspont10, 'ks_cw');
ks_cc = SBparameters(sbmodspont10, 'ks_cc');
yfig5cspontRcw10 = (sboutput_spont_Rcw10.statevalues(:, A44cwindex)*ks_cw + sboutput_spont_Rcw10.statevalues(:, A44ccwindex)*ks_cc) / ...
max(sboutput_spont_Rcw10.statevalues(:, A44cwindex)*ks_cw + sboutput_spont_Rcw10.statevalues(:, A44ccwindex)*ks_cc);
yfig5cspontRcw50 = (sboutput_spont_Rcw50.statevalues(:, A44cwindex)*ks_cw + sboutput_spont_Rcw50.statevalues(:, A44ccwindex)*ks_cc) / ...
max(sboutput_spont_Rcw50.statevalues(:, A44cwindex)*ks_cw + sboutput_spont_Rcw50.statevalues(:, A44ccwindex)*ks_cc);
A44cwindex = stateindexSB(sbmodrepdark10, 'A_cw43');
A44ccwindex = stateindexSB(sbmodrepdark10, 'A_ccw43');
ks_cw = SBparameters(sbmodrepdark10, 'ks_cw');
ks_cc = SBparameters(sbmodrepdark10, 'ks_cc');
tfig5crepRcw10 = [sboutput_rep_dark1_Rcw10.time(:)', sboutput_rep_light_Rcw10.time(:)', sboutput_rep_dark2_Rcw10.time(:)'];
A44cwrepRcw10 = [sboutput_rep_dark1_Rcw10.statevalues(:, A44cwindex);
sboutput_rep_light_Rcw10.statevalues(:, A44cwindex);
sboutput_rep_dark2_Rcw10.statevalues(:, A44cwindex)];
A44ccwrepRcw10 = [sboutput_rep_dark1_Rcw10.statevalues(:, A44ccwindex);
sboutput_rep_light_Rcw10.statevalues(:, A44ccwindex);
sboutput_rep_dark2_Rcw10.statevalues(:, A44ccwindex)];
yfig5crepRcw10 = (A44cwrepRcw10*ks_cw + A44ccwrepRcw10*ks_cc) / ...
max(A44cwrepRcw10*ks_cw + A44ccwrepRcw10*ks_cc);
tfig5crepRcw50 = [sboutput_rep_dark1_Rcw50.time(:)', sboutput_rep_light_Rcw50.time(:)', sboutput_rep_dark2_Rcw50.time(:)'];
A44cwrepRcw50 = [sboutput_rep_dark1_Rcw50.statevalues(:, A44cwindex);
sboutput_rep_light_Rcw50.statevalues(:, A44cwindex);
sboutput_rep_dark2_Rcw50.statevalues(:, A44cwindex)];
A44ccwrepRcw50 = [sboutput_rep_dark1_Rcw50.statevalues(:, A44ccwindex);
sboutput_rep_light_Rcw50.statevalues(:, A44ccwindex);
sboutput_rep_dark2_Rcw50.statevalues(:, A44ccwindex)];
yfig5crepRcw50 = (A44cwrepRcw50*ks_cw + A44ccwrepRcw50*ks_cc) / ...
max(A44cwrepRcw50*ks_cw + A44ccwrepRcw50*ks_cc);
A44cwindex = stateindexSB(sbmodattdark10, 'A_cw43');
A44ccwindex = stateindexSB(sbmodattdark10, 'A_ccw43');
ks_cw = SBparameters(sbmodattdark10, 'ks_cw');
ks_cc = SBparameters(sbmodattdark10, 'ks_cc');
tfig5cattRcw10 = [sboutput_att_dark1_Rcw10.time(:)', sboutput_att_light_Rcw10.time(:)', sboutput_att_dark2_Rcw10.time(:)'];
A44cwattRcw10 = [sboutput_att_dark1_Rcw10.statevalues(:, A44cwindex);
sboutput_att_light_Rcw10.statevalues(:, A44cwindex);
sboutput_att_dark2_Rcw10.statevalues(:, A44cwindex)];
A44ccwattRcw10 = [sboutput_att_dark1_Rcw10.statevalues(:, A44ccwindex);
sboutput_att_light_Rcw10.statevalues(:, A44ccwindex);
sboutput_att_dark2_Rcw10.statevalues(:, A44ccwindex)];
yfig5cattRcw10 = (A44cwattRcw10*ks_cw + A44ccwattRcw10*ks_cc) / ...
max(A44cwattRcw10*ks_cw + A44ccwattRcw10*ks_cc);
tfig5cattRcw50 = [sboutput_att_dark1_Rcw50.time(:)', sboutput_att_light_Rcw50.time(:)', sboutput_att_dark2_Rcw50.time(:)'];
A44cwattRcw50 = [sboutput_att_dark1_Rcw50.statevalues(:, A44cwindex);
sboutput_att_light_Rcw50.statevalues(:, A44cwindex);
sboutput_att_dark2_Rcw50.statevalues(:, A44cwindex)];
A44ccwattRcw50 = [sboutput_att_dark1_Rcw50.statevalues(:, A44ccwindex);
sboutput_att_light_Rcw50.statevalues(:, A44ccwindex);
sboutput_att_dark2_Rcw50.statevalues(:, A44ccwindex)];
yfig5cattRcw50 = (A44cwattRcw50*ks_cw + A44ccwattRcw50*ks_cc) / ...
max(A44cwattRcw50*ks_cw + A44ccwattRcw50*ks_cc);
figure
plot(tfig5crepRcw10, yfig5crepRcw10, 'y', 'linewidth', 2)
hold on
plot(tfig5crepRcw50, yfig5crepRcw50, 'k')
legend('R_{cw} increased 10%', 'R_{cw} increased 50%')
plot(sboutput_spont_Rcw10.time, yfig5cspontRcw10, 'y', 'linewidth', 2)
plot(sboutput_spont_Rcw50.time, yfig5cspontRcw50, 'k')
plot(tfig5cattRcw10, yfig5cattRcw10, 'y', 'linewidth', 2)
plot(tfig5cattRcw50, yfig5cattRcw50, 'k')
grid on
myaxis = axis; axis([0 60 0 1.2])
text(1, 1.1, 'repellent'); text(10, 1.1, 'spontaneous'); text(25, 1.1, 'attractant')
xlabel('time, s'); y

Compartments: cell (size 1)

Species
- R_cw0: initial 0
- R_ccw0: initial 0
- R_cw1: initial 0
- R_ccw1: initial 0
- R_cw2: initial 0
- R_ccw2: initial 0
- R_cw3: initial 0
- R_ccw3: initial 0
- R_cw4: initial 0
- R_ccw4: initial 0
- R_cw5: initial 0
- R_ccw5: initial 0
- R_cw6: initial 0
- R_ccw6: initial 0
- R_cw7: initial 0
- R_ccw7: initial 0
- R_cw8: initial 0
- R_ccw8: initial 0
- R_cw9: initial 0
- R_ccw9: initial 0
- R_cw10: initial 0
- R_ccw10: initial 0
- R_cw11: initial 0
- R_ccw11: initial 0
- R_cw12: initial 0
- R_ccw12: initial 0
- R_cw13: initial 0
- R_ccw13: initial 0
- R_cw14: initial 0
- R_ccw14: initial 0
- R_cw15: initial 0
- R_ccw15: initial 0
- R_cw16: initial 0
- R_ccw16: initial 0
- R_cw17: initial 0
- R_ccw17: initial 0
- R_cw18: initial 0
- R_ccw18: initial 0
- R_cw19: initial 0
- R_ccw19: initial 0
- R_cw20: initial 0
- R_ccw20: initial 0
- R_cw21: initial 0
- R_ccw21: initial 0
- R_cw22: initial 0
- R_ccw22: initial 0
- R_cw23: initial 0
- R_ccw23: initial 0
- R_cw24: initial 0
- R_ccw24: initial 0
- R_cw25: initial 0
- R_ccw25: initial 0
- R_cw26: initial 0
- R_ccw26: initial 0
- R_cw27: initial 0
- R_ccw27: initial 0
- R_cw28: initial 0
- R_ccw28: initial 0
- R_cw29: initial 0
- R_ccw29: initial 0
- R_cw30: initial 0
- R_ccw30: initial 0
- R_cw31: initial 0
- R_ccw31: initial 0
- R_cw32: initial 0
- R_ccw32: initial 0
- R_cw33: initial 0
- R_ccw33: initial 0
- R_cw34: initial 0
- R_ccw34: initial 0
- R_cw35: initial 0
- R_ccw35: initial 0
- R_cw36: initial 0
- R_ccw36: initial 0
- R_cw37: initial 0
- R_ccw37: initial 0
- R_cw38: initial 0
- R_ccw38: initial 0
- R_cw39: initial 0
- R_ccw39: initial 0
- R_cw40: initial 0
- R_ccw40: initial 0
- R_cw41: initial 0
- R_ccw41: initial 0
- R_cw42: initial 0
- R_ccw42: initial 0
- R_cw43: initial 0
- R_ccw43: initial 0
- R_cw44: initial 0
- R_ccw44: initial 0
- C_cw0: initial 0
- C_ccw0: initial 0
- C_cw1: initial 0
- C_ccw1: initial 0
- C_cw2: initial 0
- C_ccw2: initial 0
- C_cw3: initial 0
- C_ccw3: initial 0
- C_cw4: initial 0
- C_ccw4: initial 0
- C_cw5: initial 0
- C_ccw5: initial 0
- C_cw6: initial 0
- C_ccw6: initial 0
- C_cw7: initial 0
- C_ccw7: initial 0
- C_cw8: initial 0
- C_ccw8: initial 0
- C_cw9: initial 0
- C_ccw9: initial 0
- C_cw10: initial 0
- C_ccw10: initial 0
- C_cw11: initial 0
- C_ccw11: initial 0
- C_cw12: initial 0
- C_ccw12: initial 0
- C_cw13: initial 0
- C_ccw13: initial 0
- C_cw14: initial 0
- C_ccw14: initial 0
- C_cw15: initial 0
- C_ccw15: initial 0
- C_cw16: initial 0
- C_ccw16: initial 0
- C_cw17: initial 0
- C_ccw17: initial 0
- C_cw18: initial 0
- C_ccw18: initial 0
- C_cw19: initial 0
- C_ccw19: initial 0
- C_cw20: initial 0
- C_ccw20: initial 0
- C_cw21: initial 0
- C_ccw21: initial 0
- C_cw22: initial 0
- C_ccw22: initial 0
- C_cw23: initial 0
- C_ccw23: initial 0
- C_cw24: initial 0
- C_ccw24: initial 0
- C_cw25: initial 0
- C_ccw25: initial 0
- C_cw26: initial 0
- C_ccw26: initial 0
- C_cw27: initial 0
- C_ccw27: initial 0
- C_cw28: initial 0
- C_ccw28: initial 0
- C_cw29: initial 0
- C_ccw29: initial 0
- C_cw30: initial 0
- C_ccw30: initial 0
- C_cw31: initial 0
- C_ccw31: initial 0
- C_cw32: initial 0
- C_ccw32: initial 0
- C_cw33: initial 0
- C_ccw33: initial 0
- C_cw34: initial 0
- C_ccw34: initial 0
- C_cw35: initial 0
- C_ccw35: initial 0
- C_cw36: initial 0
- C_ccw36: initial 0
- C_cw37: initial 0
- C_ccw37: initial 0
- C_cw38: initial 0
- C_ccw38: initial 0
- C_cw39: initial 0
- C_ccw39: initial 0
- C_cw40: initial 0
- C_ccw40: initial 0
- C_cw41: initial 0
- C_ccw41: initial 0
- C_cw42: initial 0
- C_ccw42: initial 0
- C_cw43: initial 0
- C_ccw43: initial 0
- C_cw44: initial 0
- C_ccw44: initial 0
- A_cw0: initial 0
- A_ccw0: initial 0
- A_cw1: initial 0
- A_ccw1: initial 0
- A_cw2: initial 0
- A_ccw2: initial 0
- A_cw3: initial 0
- A_ccw3: initial 0
- A_cw4: initial 0
- A_ccw4: initial 0
- A_cw5: initial 0
- A_ccw5: initial 0
- A_cw6: initial 0
- A_ccw6: initial 0
- A_cw7: initial 0
- A_ccw7: initial 0
- A_cw8: initial 0
- A_ccw8: initial 0
- A_cw9: initial 0
- A_ccw9: initial 0
- A_cw10: initial 0
- A_ccw10: initial 0
- A_cw11: initial 0
- A_ccw11: initial 0
- A_cw12: initial 0
- A_ccw12: initial 0
- A_cw13: initial 0
- A_ccw13: initial 0
- A_cw14: initial 0
- A_ccw14: initial 0
- A_cw15: initial 0
- A_ccw15: initial 0
- A_cw16: initial 0
- A_ccw16: initial 0
- A_cw17: initial 0
- A_ccw17: initial 0
- A_cw18: initial 0
- A_ccw18: initial 0
- A_cw19: initial 0
- A_ccw19: initial 0
- A_cw20: initial 0
- A_ccw20: initial 0
- A_cw21: initial 0
- A_ccw21: initial 0
- A_cw22: initial 0
- A_ccw22: initial 0
- A_cw23: initial 0
- A_ccw23: initial 0
- A_cw24: initial 0
- A_ccw24: initial 0
- A_cw25: initial 0
- A_ccw25: initial 0
- A_cw26: initial 0
- A_ccw26: initial 0
- A_cw27: initial 0
- A_ccw27: initial 0
- A_cw28: initial 0
- A_ccw28: initial 0
- A_cw29: initial 0
- A_ccw29: initial 0
- A_cw30: initial 0
- A_ccw30: initial 0
- A_cw31: initial 0
- A_ccw31: initial 0
- A_cw32: initial 0
- A_ccw32: initial 0
- A_cw33: initial 0
- A_ccw33: initial 0
- A_cw34: initial 0
- A_ccw34: initial 0
- A_cw35: initial 0
- A_ccw35: initial 0
- A_cw36: initial 0
- A_ccw36: initial 0
- A_cw37: initial 0
- A_ccw37: initial 0
- A_cw38: initial 0
- A_ccw38: initial 0
- A_cw39: initial 0
- A_ccw39: initial 0
- A_cw40: initial 0
- A_ccw40: initial 0
- A_cw41: initial 0
- A_ccw41: initial 0
- A_cw42: initial 0
- A_ccw42: initial 0
- A_cw43: initial 0
- A_ccw43: initial 0
- A_cw44: initial 0
- A_ccw44: initial 0
- E_cw0: initial 4.30142e-32
- E_ccw0: initial 4.34489e-34
- E_cw1: initial 1.31626e-29
- E_ccw1: initial 1.32956e-31
- E_cw2: initial 1.96913e-27
- E_ccw2: initial 1.98903e-29
- E_cw3: initial 1.91922e-25
- E_ccw3: initial 1.93861e-27
- E_cw4: initial 1.37026e-23
- E_ccw4: initial 1.38411e-25
- E_cw5: initial 7.63994e-22
- E_ccw5: initial 7.71715e-24
- E_cw6: initial 3.46299e-20
- E_ccw6: initial 3.49799e-22
- E_cw7: initial 1.31174e-18
- E_ccw7: initial 1.32499e-20
- E_cw8: initial 4.23583e-17
- E_ccw8: initial 4.27864e-19
- E_cw9: initial 1.18375e-15
- E_ccw9: initial 1.19572e-17
- E_cw10: initial 2.89646e-14
- E_ccw10: initial 2.92574e-16
- E_cw11: initial 6.25924e-13
- E_ccw11: initial 6.32251e-15
- E_cw12: initial 1.19732e-11
- E_ccw12: initial 1.20942e-13
- E_cw13: initial 1.99128e-10
- E_ccw13: initial 2.01141e-12
- E_cw14: initial 2.72667e-09
- E_ccw14: initial 2.75423e-11
- E_cw15: initial 2.85113e-08
- E_ccw15: initial 2.87995e-10
- E_cw16: initial 2.16147e-07
- E_ccw16: initial 2.18332e-09
- E_cw17: initial 1.18346e-06
- E_ccw17: initial 1.19542e-08
- E_cw18: initial 4.85264e-06
- E_ccw18: initial 4.90169e-08
- E_cw19: initial 1.57582e-05
- E_ccw19: initial 1.59175e-07
- E_cw20: initial 4.29808e-05
- E_ccw20: initial 4.34151e-07
- E_cw21: initial 0.000103804
- E_ccw21: initial 1.04853e-06
- E_cw22: initial 0.000231803
- E_ccw22: initial 2.34145e-06
- E_cw23: initial 0.000494512
- E_ccw23: initial 4.99509e-06
- E_cw24: initial 0.00103035
- E_ccw24: initial 1.04076e-05
- E_cw25: initial 0.00212192
- E_ccw25: initial 2.14335e-05
- E_cw26: initial 0.00432835
- E_ccw26: initial 4.37207e-05
- E_cw27: initial 0.00867911
- E_ccw27: initial 8.76678e-05
- E_cw28: initial 0.0168207
- E_ccw28: initial 0.000169906
- E_cw29: initial 0.0307198
- E_ccw29: initial 0.0003103
- E_cw30: initial 0.0511639
- E_ccw30: initial 0.000516807
- E_cw31: initial 0.0746672
- E_ccw31: initial 0.000754214
- E_cw32: initial 0.0909837
- E_ccw32: initial 0.000919027
- E_cw33: initial 0.087278
- E_ccw33: initial 0.000881596
- E_cw34: initial 0.087278
- E_ccw34: initial 0.000881596
- E_cw35: initial 0.0290482
- E_ccw35: initial 0.000293416
- E_cw36: initial 0.00846563
- E_ccw36: initial 8.55114e-05
- E_cw37: initial 0.00139407
- E_ccw37: initial 1.40816e-05
- E_cw38: initial 0.000120657
- E_ccw38: initial 1.21875e-06
- E_cw39: initial 5.1751e-06
- E_ccw39: initial 5.22738e-08
- E_cw40: initial 1.04487e-07
- E_ccw40: initial 1.05543e-09
- E_cw41: initial 9.40837e-10
- E_ccw41: initial 9.50341e-12
- E_cw42: initial 3.51746e-12
- E_ccw42: initial 3.55299e-14
- E_cw43: initial 4.85676e-15
- E_ccw43: initial 4.90582e-17
- E_cw44: initial 2.04128e-18
- E_ccw44: initial 2.06188e-20
- Start_cw: initial 0.01
- Start_ccw: initial 0.99
- Stop_cw: initial 0
- Stop_ccw: initial 0
- SRII487: initial 1
- SRII360: initial 0
- SRII540: initial 0
- M1: initial 1
- M0: initial 0
- CheYP_cw: initial 0
- CheYP_ccw: initial 0
- CheBP: initial 0
- meanAct: initial 0
- Csum_cw: initial 0
- Csum_ccw: initial 0
- Esum_cw: initial 1
- Esum_ccw: initial 1

Reactions
1. R_cw0ass: R_cw0 => R_cw1
   modifier: CheYP_cw (raises the rate)
   rate = CheYP_cw * R_cw0 * (44 - 0) * kassR_cw
   with kassR_cw = 0.5341
2. R_ccw0ass: R_ccw0 => R_ccw1
   modifier: CheYP_ccw (raises the rate)
   rate = CheYP_ccw * R_ccw0 * (44 - 0) * kassR_cc
   with kassR_cc = 0.5341
3. R_cw1ass: R_cw1 => R_cw2
   modifier: CheYP_cw (raises the rate)
   rate = CheYP_cw * R_cw1 * (44 - 1) * kassR_cw
   with kassR_cw = 0.5341
4. R_ccw1ass: R_ccw1 => R_ccw2
   modifier: CheYP_ccw (raises the rate)
   rate = CheYP_ccw * R_ccw1 * (44 - 1) * kassR_cc
   with kassR_cc = 0.5341
5. R_cw2ass: R_cw2 => R_cw3
   modifier: CheYP_cw (raises the rate)
   rate = CheYP_cw * R_cw2 * (44 - 2) * kassR_cw
   with kassR_cw = 0.5341
6. R_ccw2ass: R_ccw2 => R_ccw3
   modifier: CheYP_ccw (raises the rate)
   rate = CheYP_ccw * R_ccw2 * (44 - 2) * kassR_cc
   with kassR_cc = 0.5341
7. R_cw3ass: R_cw3 => R_cw4
   modifier: CheYP_cw (raises the rate)
   rate = CheYP_cw * R_cw3 * (44 - 3) * kassR_cw
   with kassR_cw = 0.5341
8. R_ccw3ass: R_ccw3 => R_ccw4
   modifier: CheYP_ccw (raises the rate)
   rate = CheYP_ccw * R_ccw3 * (44 - 3) * kassR_cc
   with kassR_cc = 0.5341
9. R_cw4ass: R_cw4 => R_cw5
   modifier: CheYP_cw (raises the rate)
   rate = CheYP_cw * R_cw4 * (44 - 4) * kassR_cw
   with kassR_cw = 0.5341
10. R_ccw4ass: R_ccw4 => R_ccw5
   modifier: CheYP_ccw (raises the rate)
   rate = CheYP_ccw * R_ccw4 * (44 - 4) * kassR_cc
   with kassR_cc = 0.5341
11. R_cw5ass: R_cw5 => R_cw6
   modifier: CheYP_cw (raises the rate)
   rate = CheYP_cw * R_cw5 * (44 - 5) * kassR_cw
   with kassR_cw = 0.5341
12. R_ccw5ass: R_ccw5 => R_ccw6
   modifier: CheYP_ccw (raises the rate)
   rate = CheYP_ccw * R_ccw5 * (44 - 5) * kassR_cc
   with kassR_cc = 0.5341
13. R_cw6ass: R_cw6 => R_cw7
   modifier: CheYP_cw (raises the rate)
   rate = CheYP_cw * R_cw6 * (44 - 6) * kassR_cw
   with kassR_cw = 0.5341
14. R_ccw6ass: R_ccw6 => R_ccw7
   modifier: CheYP_ccw (raises the rate)
   rate = CheYP_ccw * R_ccw6 * (44 - 6) * kassR_cc
   with kassR_cc = 0.5341
15. R_cw7ass: R_cw7 => R_cw8
   modifier: CheYP_cw (raises the rate)
   rate = CheYP_cw * R_cw7 * (44 - 7) * kassR_cw
   with kassR_cw = 0.5341
16. R_ccw7ass: R_ccw7 => R_ccw8
   modifier: CheYP_ccw (raises the rate)
   rate = CheYP_ccw * R_ccw7 * (44 - 7) * kassR_cc
   with kassR_cc = 0.5341
17. R_cw8ass: R_cw8 => R_cw9
   modifier: CheYP_cw (raises the rate)
   rate = CheYP_cw * R_cw8 * (44 - 8) * kassR_cw
   with kassR_cw = 0.5341
18. R_ccw8ass: R_ccw8 => R_ccw9
   modifier: CheYP_ccw (raises the rate)
   rate = CheYP_ccw * R_ccw8 * (44 - 8) * kassR_cc
   with kassR_cc = 0.5341
19. R_cw9ass: R_cw9 => R_cw10
   modifier: CheYP_cw (raises the rate)
   rate = CheYP_cw * R_cw9 * (44 - 9) * kassR_cw
   with kassR_cw = 0.5341
20. R_ccw9ass: R_ccw9 => R_ccw10
   modifier: CheYP_ccw (raises the rate)
   rate = CheYP_ccw * R_ccw9 * (44 - 9) * kassR_cc
   with kassR_cc = 0.5341
21. R_cw10ass: R_cw10 => R_cw11
   modifier: CheYP_cw (raises the rate)
   rate = CheYP_cw * R_cw10 * (44 - 10) * kassR_cw
   with kassR_cw = 0.5341
22. R_ccw10ass: R_ccw10 => R_ccw11
   modifier: CheYP_ccw (raises the rate)
   rate = CheYP_ccw * R_ccw10 * (44 - 10) * kassR_cc
   with kassR_cc = 0.5341
23. R_cw11ass: R_cw11 => R_cw12
   modifier: CheYP_cw (raises the rate)
   rate = CheYP_cw * R_cw11 * (44 - 11) * kassR_cw
   with kassR_cw = 0.5341
24. R_ccw11ass: R_ccw11 => R_ccw12
   modifier: CheYP_ccw (raises the rate)
   rate = CheYP_ccw * R_ccw11 * (44 - 11) * kassR_cc
   with kassR_cc = 0.5341
25. R_cw12ass: R_cw12 => R_cw13
   modifier: CheYP_cw (raises the rate)
   rate = CheYP_cw * R_cw12 * (44 - 12) * kassR_cw
   with kassR_cw = 0.5341
26. R_ccw12ass: R_ccw12 => R_ccw13
   modifier: CheYP_ccw (raises the rate)
   rate = CheYP_ccw * R_ccw12 * (44 - 12) * kassR_cc
   with kassR_cc = 0.5341
27. R_cw13ass: R_cw13 => R_cw14
   modifier: CheYP_cw (raises the rate)
   rate = CheYP_cw * R_cw13 * (44 - 13) * kassR_cw
   with kassR_cw = 0.5341
28. R_ccw13ass: R_ccw13 => R_ccw14
   modifier: CheYP_ccw (raises the rate)
   rate = CheYP_ccw * R_ccw13 * (44 - 13) * kassR_cc
   with kassR_cc = 0.5341
29. R_cw14ass: R_cw14 => R_cw15
   modifier: CheYP_cw (raises the rate)
   rate = CheYP_cw * R_cw14 * (44 - 14) * kassR_cw
   with kassR_cw = 0.5341
30. R_ccw14ass: R_ccw14 => R_ccw15
   modifier: CheYP_ccw (raises the rate)
   rate = CheYP_ccw * R_ccw14 * (44 - 14) * kassR_cc
   with kassR_cc = 0.5341
31. R_cw15ass: R_cw15 => R_cw16
   modifier: CheYP_cw (raises the rate)
   rate = CheYP_cw * R_cw15 * (44 - 15) * kassR_cw
   with kassR_cw = 0.5341
32. R_ccw15ass: R_ccw15 => R_ccw16
   modifier: CheYP_ccw (raises the rate)
   rate = CheYP_ccw * R_ccw15 * (44 - 15) * kassR_cc
   with kassR_cc = 0.5341
33. R_cw16ass: R_cw16 => R_cw17
   modifier: CheYP_cw (raises the rate)
   rate = CheYP_cw * R_cw16 * (44 - 16) * kassR_cw
   with kassR_cw = 0.5341
34. R_ccw16ass: R_ccw16 => R_ccw17
   modifier: CheYP_ccw (raises the rate)
   rate = CheYP_ccw * R_ccw16 * (44 - 16) * kassR_cc
   with kassR_cc = 0.5341
35. R_cw17ass: R_cw17 => R_cw18
   modifier: CheYP_cw (raises the rate)
   rate = CheYP_cw * R_cw17 * (44 - 17) * kassR_cw
   with kassR_cw = 0.5341
36. R_ccw17ass: R_ccw17 => R_ccw18
   modifier: CheYP_ccw (raises the rate)
   rate = CheYP_ccw * R_ccw17 * (44 - 17) * kassR_cc
   with kassR_cc = 0.5341
37. R_cw18ass: R_cw18 => R_cw19
   modifier: CheYP_cw (raises the rate)
   rate = CheYP_cw * R_cw18 * (44 - 18) * kassR_cw
   with kassR_cw = 0.5341
38. R_ccw18ass: R_ccw18 => R_ccw19
   modifier: CheYP_ccw (raises the rate)
   rate = CheYP_ccw * R_ccw18 * (44 - 18) * kassR_cc
   with kassR_cc = 0.5341
39. R_cw19ass: R_cw19 => R_cw20
   modifier: CheYP_cw (raises the rate)
   rate = CheYP_cw * R_cw19 * (44 - 19) * kassR_cw
   with kassR_cw = 0.5341
40. R_ccw19ass: R_ccw19 => R_ccw20
   modifier: CheYP_ccw (raises the rate)
   rate = CheYP_ccw * R_ccw19 * (44 - 19) * kassR_cc
   with kassR_cc = 0.5341
41. R_cw20ass: R_cw20 => R_cw21
   modifier: CheYP_cw (raises the rate)
   rate = CheYP_cw * R_cw20 * (44 - 20) * kassR_cw
   with kassR_cw = 0.5341
42. R_ccw20ass: R_ccw20 => R_ccw21
   modifier: CheYP_ccw (raises the rate)
   rate = CheYP_ccw * R_ccw20 * (44 - 20) * kassR_cc
   with kassR_cc = 0.5341
43. R_cw21ass: R_cw21 => R_cw22
   modifier: CheYP_cw (raises the rate)
   rate = CheYP_cw * R_cw21 * (44 - 21) * kassR_cw
   with kassR_cw = 0.5341
44. R_ccw21ass: R_ccw21 => R_ccw22
   modifier: CheYP_ccw (raises the rate)
   rate = CheYP_ccw * R_ccw21 * (44 - 21) * kassR_cc
   with kassR_cc = 0.5341
45. R_cw22ass: R_cw22 => R_cw23
   modifier: CheYP_cw (raises the rate)
   rate = CheYP_cw * R_cw22 * (44 - 22) * kassR_cw
   with kassR_cw = 0.5341
46. R_ccw22ass: R_ccw22 => R_ccw23
   modifier: CheYP_ccw (raises the rate)
   rate = CheYP_ccw * R_ccw22 * (44 - 22) * kassR_cc
   with kassR_cc = 0.5341
47. R_cw23ass: R_cw23 => R_cw24
   modifier: CheYP_cw (raises the rate)
   rate = CheYP_cw * R_cw23 * (44 - 23) * kassR_cw
   with kassR_cw = 0.5341
48. R_ccw23ass: R_ccw23 => R_ccw24
   modifier: CheYP_ccw (raises the rate)
   rate = CheYP_ccw * R_ccw23 * (44 - 23) * kassR_cc
   with kassR_cc = 0.5341
49. R_cw24ass: R_cw24 => R_cw25
   modifier: CheYP_cw (raises the rate)
   rate = CheYP_cw * R_cw24 * (44 - 24) * kassR_cw
   with kassR_cw = 0.5341
50. R_ccw24ass: R_ccw24 => R_ccw25
   modifier: CheYP_ccw (raises the rate)
   rate = CheYP_ccw * R_ccw24 * (44 - 24) * kassR_cc
   with kassR_cc = 0.5341
51. R_cw25ass: R_cw25 => R_cw26
   modifier: CheYP_cw (raises the rate)
   rate = CheYP_cw * R_cw25 * (44 - 25) * kassR_cw
   with kassR_cw = 0.5341
52. R_ccw25ass: R_ccw25 => R_ccw26
   modifier: CheYP_ccw (raises the rate)
   rate = CheYP_ccw * R_ccw25 * (44 - 25) * kassR_cc
   with kassR_cc = 0.5341
53. R_cw26ass: R_cw26 => R_cw27
   modifier: CheYP_cw (raises the rate)
   rate = CheYP_cw * R_cw26 * (44 - 26) * kassR_cw
   with kassR_cw = 0.5341
54. R_ccw26ass: R_ccw26 => R_ccw27
   modifier: CheYP_ccw (raises the rate)
   rate = CheYP_ccw * R_ccw26 * (44 - 26) * kassR_cc
   with kassR_cc = 0.5341
55. R_cw27ass: R_cw27 => R_cw28
   modifier: CheYP_cw (raises the rate)
   rate = CheYP_cw * R_cw27 * (44 - 27) * kassR_cw
   with kassR_cw = 0.5341
56. R_ccw27ass: R_ccw27 => R_ccw28
   modifier: CheYP_ccw (raises the rate)
   rate = CheYP_ccw * R_ccw27 * (44 - 27) * kassR_cc
   with kassR_cc = 0.5341
57. R_cw28ass: R_cw28 => R_cw29
   modifier: CheYP_cw (raises the rate)
   rate = CheYP_cw * R_cw28 * (44 - 28) * kassR_cw
   with kassR_cw = 0.5341
58. R_ccw28ass: R_ccw28 => R_ccw29
   modifier: CheYP_ccw (raises the rate)
   rate = CheYP_ccw * R_ccw28 * (44 - 28) * kassR_cc
   with kassR_cc = 0.5341
59. R_cw29ass: R_cw29 => R_cw30
   modifier: CheYP_cw (raises the rate)
   rate = CheYP_cw * R_cw29 * (44 - 29) * kassR_cw
   with kassR_cw = 0.5341
60. R_ccw29ass: R_ccw29 => R_ccw30
   modifier: CheYP_ccw (raises the rate)
   rate = CheYP_ccw * R_ccw29 * (44 - 29) * kassR_cc
   with kassR_cc = 0.5341
61. R_cw30ass: R_cw30 => R_cw31
   modifier: CheYP_cw (raises the rate)
   rate = CheYP_cw * R_cw30 * (44 - 30) * kassR_cw
   with kassR_cw = 0.5341
62. R_ccw30ass: R_ccw30 => R_ccw31
   modifier: CheYP_ccw (raises the rate)
   rate = CheYP_ccw * R_ccw30 * (44 - 30) * kassR_cc
   with kassR_cc = 0.5341
63. R_cw31ass: R_cw31 => R_cw32
   modifier: CheYP_cw (raises the rate)
   rate = CheYP_cw * R_cw31 * (44 - 31) * kassR_cw
   with kassR_cw = 0.5341
64. R_ccw31ass: R_ccw31 => R_ccw32
   modifier: CheYP_ccw (raises the rate)
   rate = CheYP_ccw * R_ccw31 * (44 - 31) * kassR_cc
   with kassR_cc = 0.5341
65. R_cw32ass: R_cw32 => R_cw33
   modifier: CheYP_cw (raises the rate)
   rate = CheYP_cw * R_cw32 * (44 - 32) * kassR_cw
   with kassR_cw = 0.5341
66. R_ccw32ass: R_ccw32 => R_ccw33
   modifier: CheYP_ccw (raises the rate)
   rate = CheYP_ccw * R_ccw32 * (44 - 32) * kassR_cc
   with kassR_cc = 0.5341
67. R_cw33ass: R_cw33 => R_cw34
   modifier: CheYP_cw (raises the rate)
   rate = CheYP_cw * R_cw33 * (44 - 33) * kassR_cw
   with kassR_cw = 0.5341
68. R_ccw33ass: R_ccw33 => R_ccw34
   modifier: CheYP_ccw (raises the rate)
   rate = CheYP_ccw * R_ccw33 * (44 - 33) * kassR_cc
   with kassR_cc = 0.5341
69. R_cw34ass: R_cw34 => R_cw35
   modifier: CheYP_cw (raises the rate)
   rate = CheYP_cw * R_cw34 * (44 - 34) * kassR_cw
   with kassR_cw = 0.5341
70. R_ccw34ass: R_ccw34 => R_ccw35
   modifier: CheYP_ccw (raises the rate)
   rate = CheYP_ccw * R_ccw34 * (44 - 34) * kassR_cc
   with kassR_cc = 0.5341
71. R_cw35ass: R_cw35 => R_cw36
   modifier: CheYP_cw (raises the rate)
   rate = CheYP_cw * R_cw35 * (44 - 35) * kassR_cw
   with kassR_cw = 0.5341
72. R_ccw35ass: R_ccw35 => R_ccw36
   modifier: CheYP_ccw (raises the rate)
   rate = CheYP_ccw * R_ccw35 * (44 - 35) * kassR_cc
   with kassR_cc = 0.5341